Curated chemical-gene interactions, Comparative Toxicogenomics Database (part 9 of 19)
Organism: Rattus norvegicus

- Chlorogenic Acid inhibits the reaction [[the compound Chloride results in increased abundance of the compound] which results in decreased expression of OCLN protein] (PMID 31390532)
- [the compound Chloride results in increased abundance of the compound] which results in increased expression of and results in increased activity of OGA protein (PMID 38712533)
- [the compound Chloride results in increased abundance of the compound] which results in decreased expression of OLFML3 mRNA (PMID 39012411)
- [the compound Chloride results in increased abundance of the compound] which results in increased expression of OLR145 mRNA (PMID 39012411)
- [the compound Chloride results in increased abundance of the compound] which results in decreased expression of OPHN1 mRNA (PMID 39012411)
- the compound inhibits the reaction [enkephalin, Ser(2), Leu(5), Thr(6)- binds to OPRD1 protein] (PMID 2162496)
- the compound inhibits the reaction [Ethylketocyclazocine binds to OPRK1 protein] (PMID 2162496)
- [the compound Chloride results in increased abundance of the compound] which results in decreased expression of OPRM1 mRNA (PMID 39012411)
- the compound inhibits the reaction [Enkephalin, Ala(2)-MePhe(4)-Gly(5)- binds to OPRM1 protein] (PMID 2162496)
- [the compound Chloride results in increased abundance of the compound] which results in increased expression of OR10S1 mRNA (PMID 39012411)
- [the compound Chloride results in increased abundance of the compound] which results in decreased expression of OR12K5 mRNA (PMID 39012411)
- [the compound Chloride results in increased abundance of the compound] which results in increased expression of OR1N1B mRNA (PMID 39012411)
- [the compound Chloride results in increased abundance of the compound] which results in increased expression of OR2AK4E mRNA (PMID 39012411)
- [the compound Chloride results in increased abundance of the compound] which results in increased expression of OR2B11 mRNA (PMID 39012411)
- [the compound Chloride results in increased abundance of the compound] which results in increased expression of OR3A1 mRNA (PMID 39012411)
- [the compound Chloride results in increased abundance of the compound] which results in decreased expression of OR4C11 mRNA (PMID 39012411)
- [the compound Chloride results in increased abundance of the compound] which results in decreased expression of OR4C12 mRNA (PMID 39012411)
- [the compound Chloride results in increased abundance of the compound] which results in increased expression of OR4C15B mRNA (PMID 39012411)
- [the compound Chloride results in increased abundance of the compound] which results in decreased expression of OR4P7 mRNA (PMID 39012411)
- [the compound Chloride results in increased abundance of the compound] which results in increased expression of OR52K1 mRNA (PMID 39012411)
- [the compound Chloride results in increased abundance of the compound] which results in decreased expression of OR52N1 mRNA (PMID 39012411)
- [the compound Chloride results in increased abundance of the compound] which results in decreased expression of OR52S1 mRNA (PMID 39012411)
- [the compound Chloride results in increased abundance of the compound] which results in increased expression of OR5H17C mRNA (PMID 39012411)
- [the compound Chloride results in increased abundance of the compound] which results in decreased expression of OR5M10B mRNA (PMID 39012411)
- [the compound Chloride results in increased abundance of the compound] which results in increased expression of OR6B1 mRNA (PMID 39012411)
- [the compound Chloride results in increased abundance of the compound] which results in increased expression of OR6D13C mRNA (PMID 39012411)
- [the compound Chloride results in increased abundance of the compound] which results in decreased expression of OR6D14 mRNA (PMID 39012411)
- [the compound Chloride results in increased abundance of the compound] which results in decreased expression of OR7D11 mRNA (PMID 39012411)
- [the compound Chloride results in increased abundance of the compound] which results in increased expression of OR8H6 mRNA (PMID 39012411)
- [the compound Chloride results in increased abundance of the compound] which results in increased expression of OR8K22 mRNA (PMID 39012411)
- [the compound Chloride results in increased abundance of the compound] which results in increased expression of OR8S2 mRNA (PMID 39012411)
- [the compound Chloride results in increased abundance of the compound] which results in increased expression of OR9E1 mRNA (PMID 39012411)
- [the compound Chloride results in increased abundance of the compound] which results in increased expression of OR9S23B mRNA (PMID 39012411)
- [the compound Chloride results in increased abundance of the compound] which results in decreased expression of ORAI1 mRNA (PMID 39012411)
- [the compound Chloride results in increased abundance of the compound] which results in decreased expression of ORMDL3 mRNA (PMID 39012411)
- [the compound Chloride results in increased abundance of the compound] which results in increased expression of OTOS mRNA (PMID 39012411)
- [the compound Chloride results in increased abundance of the compound] which results in decreased expression of OXCT1 mRNA (PMID 39012411)
- [the compound co-treated with Zinc] promotes the reaction [Adenosine Triphosphate results in increased activity of P2RX4 protein] (PMID 15629187)
- the compound promotes the reaction [Adenosine Triphosphate results in increased activity of P2RX4 protein] (PMID 10737610, 15629187)
- icariin inhibits the reaction [the compound results in increased expression of P2RX7 mRNA] (PMID 39197519)
- [the compound Chloride results in increased abundance of the compound] which results in increased expression of P2RY6 mRNA (PMID 39012411)
- [the compound Chloride results in increased abundance of the compound] which results in decreased expression of PAK3 mRNA (PMID 39012411)
- [the compound Chloride results in increased abundance of the compound] which results in decreased expression of PAN2 mRNA (PMID 39012411)
- [the compound Chloride results in increased abundance of the compound] which results in decreased expression of PAPOLA mRNA (PMID 39012411)
- [the compound Chloride results in increased abundance of the compound] which results in increased expression of PARM1 mRNA (PMID 39012411)
- 2-(4-morpholinyl)-8-phenyl-4H-1-benzopyran-4-one inhibits the reaction [the compound results in increased cleavage of PARP1 protein] (PMID 27658547)
- Acetylcysteine inhibits the reaction [the compound results in increased cleavage of PARP1 protein] (PMID 27658547)
- AKT activator SC79 inhibits the reaction [gamma-glutamylcysteine inhibits the reaction [[the compound Chloride results in increased abundance of the compound] which results in increased cleavage of PARP1 protein]] (PMID 34767868)
- Anisomycin inhibits the reaction [gamma-glutamylcysteine inhibits the reaction [[the compound Chloride results in increased abundance of the compound] which results in increased cleavage of PARP1 protein]] (PMID 34767868)
- Ascorbic Acid inhibits the reaction [the compound results in increased cleavage of PARP1 protein] (PMID 19433269)
- bafilomycin A promotes the reaction [the compound results in increased cleavage of PARP1 protein] (PMID 27658547)
- benzyloxycarbonyl-isoleucyl-glutamyl-threonyl-aspartic acid fluoromethyl ketone inhibits the reaction [the compound results in increased cleavage of PARP1 protein] (PMID 29891925)
- benzyloxycarbonyl-valyl-alanyl-aspartic acid analog inhibits the reaction [the compound results in increased cleavage of PARP1 protein] (PMID 27658547)
- [the compound Chloride results in increased abundance of the compound] which results in increased cleavage of PARP1 protein (PMID 30794693, 34767868)
- the compound results in increased activity of and results in increased cleavage of PARP1 protein (PMID 24824807)
- Chloroquine promotes the reaction [the compound results in increased cleavage of PARP1 protein] (PMID 27658547)
- gamma-glutamylcysteine inhibits the reaction [[the compound Chloride results in increased abundance of the compound] which results in increased cleavage of PARP1 protein] (PMID 34767868)
- Lithium Chloride promotes the reaction [the compound results in increased cleavage of PARP1 protein] (PMID 27658547)
- N-(2-cyclohexyloxy-4-nitrophenyl)methanesulfonamide inhibits the reaction [[the compound Chloride results in increased abundance of the compound] which results in increased cleavage of PARP1 protein] (PMID 30794693)
- N-(N-(3,5-difluorophenacetyl)alanyl)phenylglycine tert-butyl ester inhibits the reaction [[the compound Chloride results in increased abundance of the compound] which results in increased cleavage of PARP1 protein] (PMID 30794693)
- rottlerin inhibits the reaction [the compound results in increased cleavage of PARP1 protein] (PMID 27658547)
- SB 216763 promotes the reaction [the compound results in increased cleavage of PARP1 protein] (PMID 27658547)
- [the compound Chloride results in increased abundance of the compound] which results in decreased expression of PARPBP mRNA (PMID 39012411)
- [the compound Chloride results in increased abundance of the compound] which results in decreased expression of PARVA mRNA (PMID 39012411)
- [the compound Chloride results in increased abundance of the compound] which results in increased expression of PBSN mRNA (PMID 39012411)
- [the compound Chloride results in increased abundance of the compound] which results in decreased expression of PCBP4 mRNA (PMID 39012411)
- [the compound Chloride results in increased abundance of the compound] which results in increased expression of PCID2 mRNA (PMID 39012411)
- [the compound Chloride results in increased abundance of the compound] which results in decreased expression of PCOLCE mRNA (PMID 39012411)
- [the compound Chloride results in increased abundance of the compound] which results in decreased expression of PDE10A mRNA (PMID 39012411)
- [the compound Chloride results in increased abundance of the compound] which results in decreased expression of PDGFD mRNA (PMID 39012411)
- [the compound Chloride results in increased abundance of the compound] which results in increased expression of PDGFRA mRNA (PMID 39012411)
- [the compound Chloride results in increased abundance of the compound] which results in decreased expression of PDGFRL mRNA (PMID 39012411)
- [the compound Chloride results in increased abundance of the compound] which results in decreased expression of PDIA3 mRNA (PMID 39012411)
- [the compound Chloride results in increased abundance of the compound] which results in increased expression of PDIA6 mRNA (PMID 39012411)
- [the compound Chloride results in increased abundance of the compound] which results in increased expression of PDLIM3 mRNA (PMID 39012411)
- [the compound Chloride results in increased abundance of the compound] which results in increased expression of PDLIM5 mRNA (PMID 39012411)
- [the compound Chloride results in increased abundance of the compound] which results in decreased expression of PDS5B mRNA (PMID 39012411)
- [the compound Chloride results in increased abundance of the compound] which results in increased expression of PDX1 mRNA (PMID 39012411)
- [the compound Chloride results in increased abundance of the compound] which results in decreased expression of PDZD8 mRNA (PMID 39012411)
- [the compound Chloride results in increased abundance of the compound] which results in decreased expression of PENK mRNA (PMID 39012411)
- [cadmium acetate results in increased abundance of the compound] which results in decreased expression of PFKP mRNA (PMID 33404196)
- puerarin inhibits the reaction [[cadmium acetate results in increased abundance of the compound] which results in decreased expression of PFKP mRNA] (PMID 33404196)
- [the compound Chloride results in increased abundance of the compound] which results in decreased expression of PFN1 protein (PMID 35121256)
- [cadmium acetate results in increased abundance of the compound] which results in decreased expression of PGAM1 mRNA (PMID 33404196)
- puerarin inhibits the reaction [[cadmium acetate results in increased abundance of the compound] which results in decreased expression of PGAM1 mRNA] (PMID 33404196)
- [the compound Chloride results in increased abundance of the compound] which results in increased expression of PHOX2A mRNA (PMID 39012411)
- [the compound Chloride results in increased abundance of the compound] which results in decreased expression of PIK3CD mRNA (PMID 39012411)
- [the compound Chloride results in increased abundance of the compound] which results in decreased expression of PIK3R3 mRNA (PMID 39012411)
- Acetylcysteine inhibits the reaction [the compound results in increased expression of PINK1 mRNA] (PMID 34816377)
- [the compound Chloride results in increased abundance of the compound] which results in increased expression of PIWIL2 mRNA (PMID 39012411)
- [the compound Chloride results in increased abundance of the compound] which results in decreased expression of PJA2 mRNA (PMID 39012411)
- [the compound Chloride results in increased abundance of the compound] which results in decreased expression of PKIB mRNA (PMID 39012411)
- [the compound Chloride results in increased abundance of the compound] which results in decreased expression of PLA2G15 mRNA (PMID 39012411)
- [the compound Chloride results in increased abundance of the compound] which results in increased expression of PLAC1 mRNA (PMID 39012411)
- [the compound Chloride results in increased abundance of the compound] which results in increased expression of PLAGL1 mRNA (PMID 39012411)
- [the compound Chloride results in increased abundance of the compound] which results in increased expression of PLAUR mRNA (PMID 39012411)
- [the compound Chloride results in increased abundance of the compound] which results in decreased expression of PLCB4 mRNA (PMID 39012411)
- [the compound Chloride results in increased abundance of the compound] which results in increased expression of PLCD4 mRNA (PMID 39012411)
- [the compound Chloride results in increased abundance of the compound] which results in increased expression of PLEK2 mRNA (PMID 39012411)
- [the compound Chloride results in increased abundance of the compound] which results in decreased expression of PLEKHO1 mRNA (PMID 39012411)
- [the compound Chloride results in increased abundance of the compound] which results in decreased expression of PLS3 mRNA (PMID 39012411)
- [the compound Chloride results in increased abundance of the compound] which results in decreased expression of PLSCR2 mRNA (PMID 39012411)
- [the compound Chloride results in increased abundance of the compound] which results in increased expression of PMAIP1 protein (PMID 33031904)
- pifithrin inhibits the reaction [[the compound Chloride results in increased abundance of the compound] which results in increased expression of PMAIP1 protein] (PMID 33031904)
- the compound promotes the reaction [Palmitic Acid results in decreased expression of PNPLA2 protein] (PMID 39142430)
- [the compound Chloride results in increased abundance of the compound] which results in decreased expression of POLB mRNA (PMID 39012411)
- [the compound Chloride results in increased abundance of the compound] which results in decreased expression of POPDC2 mRNA (PMID 39012411)
- myricetin inhibits the reaction [[Streptozocin co-treated with the compound] results in increased expression of PPARA protein] (PMID 25240712)
- [Streptozocin co-treated with the compound] results in decreased expression of PPARA protein (PMID 25240712)
- [cadmium acetate results in increased abundance of the compound] which results in decreased expression of PPARGC1A protein (PMID 33404196)
- [the compound Chloride results in increased abundance of the compound] which results in decreased expression of PPARGC1A protein (PMID 38841432)
- [the compound Chloride results in increased abundance of the compound] which results in increased expression of PPARGC1A protein (PMID 38712533)
- Curcumin inhibits the reaction [[the compound Chloride results in increased abundance of the compound] which results in decreased expression of PPARGC1A protein] (PMID 38841432)
- puerarin inhibits the reaction [[cadmium acetate results in increased abundance of the compound] which results in decreased expression of PPARGC1A protein] (PMID 33404196)
- [the compound Chloride results in increased abundance of the compound] which results in decreased expression of PPEF1 mRNA (PMID 39012411)
- [the compound Chloride results in increased abundance of the compound] which results in decreased expression of PPIC mRNA (PMID 39012411)
- [the compound Chloride results in increased abundance of the compound] which results in increased expression of PPP1R18 mRNA (PMID 39012411)
- [the compound Chloride results in increased abundance of the compound] which results in increased expression of PPP1R3C mRNA (PMID 39012411)
- [the compound Chloride results in increased abundance of the compound] which results in decreased expression of PPP1R8 mRNA (PMID 39012411)
- [the compound Chloride results in increased abundance of the compound] which results in increased expression of PPP6R3 mRNA (PMID 39012411)
- [the compound Chloride results in increased abundance of the compound] which results in decreased expression of PPTC7 mRNA (PMID 39012411)
- [the compound Chloride results in increased abundance of the compound] which results in increased expression of PRKAA1 mRNA (PMID 39012411)
- [the compound Chloride results in increased abundance of the compound] which results in decreased expression of PRKAA2 mRNA (PMID 39012411)
- Acetylcysteine inhibits the reaction [the compound results in increased phosphorylation of PRKCD protein] (PMID 27658547)
- the compound results in increased phosphorylation of and affects the localization of PRKCD protein (PMID 27658547)
- rottlerin inhibits the reaction [the compound results in increased phosphorylation of PRKCD protein] (PMID 27658547)
- Acetylcysteine inhibits the reaction [the compound results in increased expression of PRKN mRNA] (PMID 34816377)
- the compound results in increased expression of and results in increased secretion of PRL protein (PMID 24236210)
- Fulvestrant inhibits the reaction [the compound results in increased expression of PRL mRNA] (PMID 24236210)
- Lithium inhibits the reaction [the compound results in increased expression of PRL protein] (PMID 20455018)
- [the compound Chloride results in increased abundance of the compound] which results in increased expression of PRL3D1 mRNA (PMID 39012411)
- [the compound Chloride results in increased abundance of the compound] which results in decreased expression of PRND mRNA (PMID 39012411)
- [the compound Chloride results in increased abundance of the compound] which results in increased expression of PROK1 mRNA (PMID 39012411)
- [the compound Chloride results in increased abundance of the compound] which results in increased expression of PROM2 mRNA (PMID 39012411)
- [the compound Chloride results in increased abundance of the compound] which results in decreased expression of PROSER1 mRNA (PMID 39012411)
- [the compound Chloride results in increased abundance of the compound] which results in increased expression of PROX1 mRNA (PMID 39012411)
- [the compound Chloride results in increased abundance of the compound] which results in decreased expression of PRP25L1 mRNA (PMID 39012411)
- [the compound Chloride results in increased abundance of the compound] which results in increased expression of PRPH mRNA (PMID 39012411)
- [the compound Chloride results in increased abundance of the compound] which results in decreased expression of PRR5 mRNA (PMID 39012411)
- [the compound Chloride results in increased abundance of the compound] which results in decreased expression of PRSS21 mRNA (PMID 39012411)
- [the compound Chloride results in increased abundance of the compound] which results in increased expression of PRSS22 mRNA (PMID 39012411)
- [the compound Chloride results in increased abundance of the compound] which results in increased expression of PRSS30 mRNA (PMID 39012411)
- [the compound Chloride results in increased abundance of the compound] which results in decreased expression of PRSS32 mRNA (PMID 39012411)
- [the compound Chloride results in increased abundance of the compound] which results in increased expression of PSMD11 mRNA (PMID 39012411)
- [the compound Chloride results in increased abundance of the compound] which results in increased expression of PTGFR mRNA (PMID 39012411)
- 4-(4-fluorophenyl)-2-(4-hydroxyphenyl)-5-(4-pyridyl)imidazole inhibits the reaction [[the compound Chloride results in increased abundance of the compound] which results in increased expression of PTGS2 protein] (PMID 30794693)
- [the compound Chloride results in increased abundance of the compound] which results in increased expression of PTGS2 mRNA (PMID 34558789)
- [the compound Chloride results in increased abundance of the compound] which results in increased expression of PTGS2 protein (PMID 30794693)
- carvacrol inhibits the reaction [the compound results in increased expression of PTGS2 protein] (PMID 35316447)
- Deferoxamine inhibits the reaction [the compound results in increased expression of PTGS2 protein] (PMID 39025289)
- ferrostatin-1 inhibits the reaction [the compound results in increased expression of PTGS2 protein] (PMID 39025289)
- MitoTEMPO inhibits the reaction [the compound results in increased expression of PTGS2 protein] (PMID 39025289)
- N-(N-(3,5-difluorophenacetyl)alanyl)phenylglycine tert-butyl ester inhibits the reaction [[the compound Chloride results in increased abundance of the compound] which results in increased expression of PTGS2 protein] (PMID 30794693)
- pinostrobin inhibits the reaction [the compound results in increased expression of PTGS2 protein] (PMID 37342552)
- Quercetin inhibits the reaction [the compound results in increased expression of PTGS2 protein] (PMID 16226777)
- zinc protoporphyrin inhibits the reaction [the compound results in increased expression of PTGS2 protein] (PMID 39025289)
- [Arsenic co-treated with the compound co-treated with Lead] results in decreased expression of PTHLH protein (PMID 23604592)
- [the compound Chloride results in increased abundance of the compound] which results in increased expression of PTPRH mRNA (PMID 39012411)
- [the compound Chloride results in increased abundance of the compound] which results in decreased expression of PTPRJ mRNA (PMID 39012411)
- [the compound Chloride results in increased abundance of the compound] which results in decreased expression of PXDN mRNA (PMID 39012411)
- [the compound Chloride results in increased abundance of the compound] which results in increased expression of PXMP2 mRNA (PMID 39012411)
- [the compound Chloride results in increased abundance of the compound] which results in increased expression of PYCARD mRNA (PMID 34510229)
- [the compound Chloride results in increased abundance of the compound] which results in increased expression of PYCARD protein (PMID 34510229, 35384154)
- galangin inhibits the reaction [[the compound Chloride results in increased abundance of the compound] which results in increased expression of PYCARD protein] (PMID 35384154)
- icariin inhibits the reaction [the compound results in increased expression of PYCARD mRNA] (PMID 39197519)
- [the compound Chloride results in increased abundance of the compound] which results in decreased expression of QPCT mRNA (PMID 39012411)
- [the compound Chloride results in increased abundance of the compound] which results in decreased expression of RAB32 mRNA (PMID 39012411)
- [the compound Chloride results in increased abundance of the compound] which results in decreased expression of RAB3A mRNA (PMID 39012411)
- [the compound Chloride results in increased abundance of the compound] which results in increased expression of RABEPK mRNA (PMID 39012411)
- [the compound Chloride results in increased abundance of the compound] which results in increased expression of RABGAP1L mRNA (PMID 39012411)
- [the compound Chloride results in increased abundance of the compound] which results in decreased expression of RAD51D mRNA (PMID 39012411)
- [the compound Chloride results in increased abundance of the compound] which results in decreased expression of RAI2 mRNA (PMID 39012411)
- [the compound Chloride results in increased abundance of the compound] which results in decreased expression of RAPGEF2 mRNA (PMID 39012411)
- [the compound Chloride results in increased abundance of the compound] which results in decreased expression of RARB mRNA (PMID 39012411)
- [the compound Chloride results in increased abundance of the compound] which results in decreased expression of RASA1 mRNA (PMID 39012411)
- [the compound Chloride results in increased abundance of the compound] which results in decreased expression of RASA3 mRNA (PMID 39012411)
- [the compound Chloride results in increased abundance of the compound] which results in increased expression of RASAL2 mRNA (PMID 39012411)
- [the compound Chloride results in increased abundance of the compound] which results in increased expression of RASD2 mRNA (PMID 39012411)
- [the compound Chloride results in increased abundance of the compound] which results in decreased expression of RASSF9 mRNA (PMID 39012411)
- [the compound Chloride results in increased abundance of the compound] which results in increased expression of RBM38 mRNA (PMID 39012411)
- agomelatine inhibits the reaction [[the compound Chloride results in increased abundance of the compound] which results in increased expression of RELA protein] (PMID 36356678)
- bergenin inhibits the reaction [the compound results in increased acetylation of and affects the localization of RELA protein] (PMID 37949422)
- Butylated Hydroxytoluene inhibits the reaction [the compound results in decreased activity of RELA protein] (PMID 16478757)
- [the compound Chloride results in increased abundance of the compound] which affects the localization of RELA protein (PMID 35384154)
- [the compound Chloride results in increased abundance of the compound] which results in increased activity of and affects the localization of RELA protein (PMID 32781062)
- [the compound Chloride results in increased abundance of the compound] which results in increased expression of RELA protein (PMID 36356678)
- [the compound Chloride results in increased abundance of the compound] which results in increased phosphorylation of RELA protein (PMID 34510229)
- the compound results in decreased phosphorylation of and results in decreased activity of RELA protein (PMID 16478757)
- the compound results in increased acetylation of and affects the localization of RELA protein (PMID 37949422)
- the compound results in increased expression of and results in increased acetylation of RELA protein (PMID 34392152)
- diallyl disulfide inhibits the reaction [the compound results in increased expression of RELA protein] (PMID 39536426)
- galangin inhibits the reaction [[the compound Chloride results in increased abundance of the compound] which affects the localization of RELA protein] (PMID 35384154)
- icariin inhibits the reaction [the compound results in increased expression of RELA mRNA] (PMID 39197519)
- (+)-JQ1 compound inhibits the reaction [the compound results in increased expression of RELA protein] (PMID 34392152)
- RELA protein results in decreased susceptibility to the compound (PMID 16478757)
- [SN50 peptide co-treated with the compound] results in decreased activity of RELA protein (PMID 16478757)
- U 78517F inhibits the reaction [the compound results in decreased activity of RELA protein] (PMID 16478757)
- wogonin inhibits the reaction [[the compound Chloride results in increased abundance of the compound] which results in increased activity of and affects the localization of RELA protein] (PMID 32781062)
- [the compound Chloride results in increased abundance of the compound] which results in decreased expression of RET mRNA (PMID 39012411)
- [the compound Chloride results in increased abundance of the compound] which results in increased expression of RGCC mRNA (PMID 39012411)
- [the compound Chloride results in increased abundance of the compound] which results in increased expression of RGD1564712 mRNA (PMID 39012411)
- [the compound Chloride results in increased abundance of the compound] which results in decreased expression of RGL1 mRNA (PMID 39012411)
- [the compound Chloride results in increased abundance of the compound] which results in decreased expression of RILPL1 mRNA (PMID 39012411)
- [the compound Chloride results in increased abundance of the compound] which results in increased expression of RNF165 mRNA (PMID 39012411)
- [the compound Chloride results in increased abundance of the compound] which results in decreased expression of RNF216 mRNA (PMID 39012411)
- [the compound Chloride results in increased abundance of the compound] which results in decreased expression of RPP38 mRNA (PMID 39012411)
- Sirolimus inhibits the reaction [the compound results in increased phosphorylation of RPS6KB1 protein] (PMID 21933187)

Compound: Cadmium (MeSH D002104)
